A compound

Properties
* Formula: C14H19NO8
* Exact mass: 329.1111
* Mol weight: 329.30

This compound is Lithospermoside.
KEGG compound C17771
Also called: Griffonin

Cross-references
* CAS: 63492-69-3
* PubChem: 96024090
* KNApSAcK: C00030677
* NIKKAJI: J435.378A
